Upregulation of MMP-9 by mTOR signaling and proteolytic disruption of BBB
Blood–brain barrier disruption: a pervasive driver and mechanistic link between traumatic brain injury and Alzheimer's disease. Bryan Sun, et al. Transl Neurodegener. 2025;14(NA). PMC11938631, F7

Upregulation of MMP-9 by mTOR signaling and proteolytic disruption of BBB. Following TBI and in AD, mTOR signaling pathway is activated, leading to upregulation of MMP-9, which disrupts the basement membrane (BM) and junction proteins. Neutrophils are a major source of MMP-9. MMP-9 can also be produced from BECs, astrocytes, and pericytes. Created with BioRender.com

Candidate Homo sapiens genes, from OCR of the figure and alias matching: APOE, PIK3CA, PIK3CB, PIK3CD, PIK3CG, PIK3R3, PIK3R4, PIK3R5, PIK3R6, PIK3R1, PIK3R2, AKT1, AKT2, AKT3, MTOR, MMP9
